ADRB1-GOLGA3 complex
Homo sapiens, CORUM

Golgin-160 is a ubiquitously expressed peripheral Golgi membrane protein that is important for transduction of certain pro-apoptotic signals at the Golgi complex. Depletion of golgin-160 leads to significantly decreased cell surface levels of exogenously expressed beta1-adrenergic receptor (beta1AR). Golgin-160 interacts with beta1AR in vitro, and we mapped the interaction to a region between residues 140 and 257 in the head of golgin-160 and the third intracellular loop of beta1AR. Golgin-160 promotes the cell surface delivery of beta1AR (PMID: 17118120).

Functions: G protein-coupled receptor signaling pathway; adrenergic receptor signaling pathway; protein localization to plasma membrane
Cell line: in vitro
Purification: coimmunoprecipitation; gst pull down
Reference: PMID 17118120

Subunits (2):
- ADRB1 (adrenoceptor beta 1): Beta-1 adrenergic receptor
- GOLGA3 (golgin A3): Golgin subfamily A member 3
